Tumor Microenvironment in Non-Small Cell Lung Cancer
The Tumor Microenvironment in Non-Small Cell Lung Cancer. Edward E. Graves, et al. Semin Radiat Oncol. ;20(3):156-163. PMC2917385, Figure 1

Epidermal growth factor receptor (EGFR) activation, which often occurs in NSCLC, leads to upregulation of the PI3K/Akt pathway as well as the Raf/MEK/ERk kinase pathway. Akt pathway activation has been implicated in both resistance of cells to radiation-induced killing and in increased expression of hypoxia-inducible factor-1 (HIF-1) and vascular endothelial growth factor (VEGF). A number of drugs that can inhibit various points along these pathways have been shown in pre-clinical models to increase the radiation responsiveness of tumors.

Candidate Homo sapiens genes, from OCR of the figure and alias matching: EGFR, PTEN, MTOR
